pimaric acid
Homo sapiens, Comparative Toxicogenomics Database, MeSH C008911

Interactions in context:
- [pimaric acid co-treated with TNF protein] results in decreased expression of ATF2 protein modified form (PMID 22705379)
- pimaric acid inhibits the reaction [JUN protein results in increased expression of FOS protein modified form] (PMID 22705379)
- pimaric acid inhibits the reaction [TNF protein results in increased expression of FOS protein] (PMID 22705379)
- [pimaric acid co-treated with TNF protein] results in decreased expression of JUND protein (PMID 22705379)
- pimaric acid inhibits the reaction [TNF protein results in increased phosphorylation of MAPK1 protein] (PMID 22705379)
- pimaric acid inhibits the reaction [TNF protein results in increased phosphorylation of MAPK3 protein] (PMID 22705379)
- pimaric acid inhibits the reaction [TNF protein results in increased expression of and results in increased activity of MMP9 protein] (PMID 22705379)
- pimaric acid inhibits the reaction [TNF protein results in increased expression of MMP9 mRNA] (PMID 22705379)
- pimaric acid inhibits the reaction [TNF protein results in increased expression of RELA protein] (PMID 22705379)
